Air Pollutants (part 52 of 72)
Homo sapiens, Comparative Toxicogenomics Database, MeSH D000393

- [Air Pollutants results in increased abundance of Particulate Matter] which results in decreased expression of RTCB mRNA (PMID 37586242)
- [Air Pollutants results in increased abundance of [Acrolein co-treated with methacrylaldehyde co-treated with alpha-pinene co-treated with Ozone]] which results in increased oxidation of RTEL1 mRNA (PMID 32699268)
- [Air Pollutants results in increased abundance of Particulate Matter] which results in increased expression of RTKN mRNA (PMID 37586242)
- [Air Pollutants results in increased abundance of Particulate Matter] which results in decreased expression of RTL8B mRNA (PMID 38156290)
- [Air Pollutants results in increased abundance of Particulate Matter analog] which results in decreased expression of RTN2 mRNA (PMID 38156290)
- [Air Pollutants results in increased abundance of Particulate Matter] which results in decreased expression of RTN2 mRNA (PMID 38156290)
- [Air Pollutants results in increased abundance of Particulate Matter] which results in decreased expression of RTN4 mRNA (PMID 37586242)
- [Air Pollutants results in increased abundance of Particulate Matter] which results in decreased expression of RTN4IP1 mRNA (PMID 37586242)
- [Air Pollutants results in increased abundance of Particulate Matter] which results in decreased expression of RTN4RL1 mRNA (PMID 38156290)
- [Air Pollutants results in increased abundance of Particulate Matter] which results in decreased expression of RTP4 mRNA (PMID 38156290)
- [Air Pollutants results in increased abundance of Particulate Matter] which results in decreased expression of RTRAF mRNA (PMID 37586242)
- [Air Pollutants results in increased abundance of [Acrolein co-treated with methacrylaldehyde co-treated with alpha-pinene co-treated with Ozone]] which results in increased expression of RTTN mRNA (PMID 32699268)
- [Air Pollutants results in increased abundance of Ozone] which affects the expression of RUBCN mRNA (PMID 35430440)
- [Air Pollutants results in increased abundance of Particulate Matter] which results in increased expression of RUBCNL mRNA (PMID 38156290)
- [Air Pollutants results in increased abundance of [Acrolein co-treated with methacrylaldehyde co-treated with alpha-pinene co-treated with Ozone]] which results in increased oxidation of RUFY1 mRNA (PMID 32699268)
- [Air Pollutants results in increased abundance of Ozone] which affects the methylation of RUFY1 gene (PMID 35835166)
- [Air Pollutants results in increased abundance of [Acrolein co-treated with methacrylaldehyde co-treated with alpha-pinene co-treated with Ozone]] which results in increased oxidation of RUFY2 mRNA (PMID 32699268)
- [Air Pollutants results in increased abundance of Ozone] which affects the expression of RUNDC3A mRNA (PMID 35430440)
- [Air Pollutants results in increased abundance of Particulate Matter] which results in increased expression of RUNDC3A mRNA (PMID 38200189)
- [Air Pollutants results in increased abundance of Particulate Matter analog] which results in increased expression of RUNX2 mRNA (PMID 38156290)
- [Air Pollutants results in increased abundance of Particulate Matter] which results in increased expression of RUNX2 mRNA (PMID 38156290)
- [Air Pollutants results in increased abundance of [Acrolein co-treated with methacrylaldehyde co-treated with alpha-pinene co-treated with Ozone]] which results in increased oxidation of RUSC1 mRNA (PMID 32699268)
- [Air Pollutants results in increased abundance of Particulate Matter] which results in decreased expression of RUSC1 mRNA (PMID 37586242)
- [Air Pollutants results in increased abundance of Particulate Matter] which results in increased expression of RUSF1 mRNA (PMID 37586242)
- [Air Pollutants results in increased abundance of Ozone] which affects the expression of RUVBL1 mRNA (PMID 35430440)
- [Air Pollutants results in increased abundance of [Acrolein co-treated with methacrylaldehyde co-treated with alpha-pinene co-treated with Ozone]] which results in increased oxidation of RUVBL2 mRNA (PMID 32699268)
- [Smoke results in increased abundance of Air Pollutants] which results in increased expression of RUVBL2 mRNA (PMID 38245732)
- [Air Pollutants results in increased abundance of [Acrolein co-treated with methacrylaldehyde co-treated with alpha-pinene co-treated with Ozone]] which results in decreased expression of RWDD1 mRNA (PMID 32699268)
- [Air Pollutants results in increased abundance of Particulate Matter] which results in decreased expression of RWDD1 mRNA (PMID 37586242)
- [Air Pollutants results in increased abundance of Particulate Matter] which results in increased expression of RWDD2A mRNA (PMID 38156290)
- [Air Pollutants results in increased abundance of Particulate Matter] which results in decreased expression of RWDD2B mRNA (PMID 37586242)
- [Air Pollutants results in increased abundance of Particulate Matter] which results in increased expression of RWDD3 mRNA (PMID 35653832)
- [Air Pollutants results in increased abundance of Ozone] which affects the expression of RWDD4 mRNA (PMID 35430440)
- [Air Pollutants results in increased abundance of Particulate Matter] which results in decreased expression of RWDD4 mRNA (PMID 37586242)
- [Air Pollutants results in increased abundance of Ozone] which affects the expression of RXRA mRNA (PMID 35430440)
- [Air Pollutants results in increased abundance of Particulate Matter] which results in decreased expression of RXRA mRNA (PMID 38156290)
- [Air Pollutants results in increased abundance of Ozone] which affects the expression of RXRB mRNA (PMID 35430440)
- [Air Pollutants results in increased abundance of Particulate Matter analog] which results in increased expression of RXYLT1 mRNA (PMID 38156290)
- [Air Pollutants results in increased abundance of Particulate Matter] which results in decreased expression of RXYLT1 mRNA (PMID 37586242)
- [Air Pollutants results in increased abundance of Particulate Matter] which results in increased expression of RXYLT1 mRNA (PMID 38156290)
- [Air Pollutants results in increased abundance of Ozone] which affects the expression of S100A10 mRNA (PMID 35430440)
- [Air Pollutants results in increased abundance of Particulate Matter analog] which results in decreased expression of S100A10 mRNA (PMID 38156290)
- [Air Pollutants results in increased abundance of Particulate Matter] which results in decreased expression of S100A10 mRNA (PMID 38156290)
- [Air Pollutants results in increased abundance of Ozone] which affects the expression of S100A11 mRNA (PMID 35430440)
- [Air Pollutants results in increased abundance of Particulate Matter] which results in decreased expression of S100A11 mRNA (PMID 38200189)
- [Air Pollutants results in increased abundance of Ozone] which affects the expression of S100A12 mRNA (PMID 35430440)
- [Air Pollutants results in increased abundance of Ozone] which results in increased expression of S100A12 mRNA (PMID 26035830)
- [Air Pollutants results in increased abundance of Particulate Matter] which results in decreased expression of S100A12 mRNA (PMID 38200189)
- [Air Pollutants results in increased abundance of Particulate Matter] which results in decreased expression of S100A13 mRNA (PMID 38156290)
- [Smoke results in increased abundance of Air Pollutants] which results in decreased expression of S100A13 mRNA (PMID 38245732)
- [Air Pollutants results in increased abundance of Particulate Matter] which results in decreased expression of S100A2 mRNA (PMID 38156290)
- [Smoke results in increased abundance of Air Pollutants] which results in decreased expression of S100A2 mRNA (PMID 38245732)
- [Air Pollutants results in increased abundance of Particulate Matter analog] which results in decreased expression of S100A4 mRNA (PMID 38156290)
- [Air Pollutants results in increased abundance of Particulate Matter] which results in decreased expression of S100A4 mRNA (PMID 38156290)
- [Air Pollutants results in increased abundance of Particulate Matter] which results in decreased expression of S100A6 mRNA (PMID 38156290)
- [Smoke results in increased abundance of Air Pollutants] which results in decreased expression of S100A6 mRNA (PMID 38245732)
- [Air Pollutants results in increased abundance of Particulate Matter analog] which affects the expression of S100A7 mRNA (PMID 38156290)
- [Air Pollutants results in increased abundance of Particulate Matter] which affects the expression of S100A7 mRNA (PMID 38156290)
- [Smoke results in increased abundance of Air Pollutants] which results in decreased expression of S100A7 mRNA (PMID 38245732)
- [Air Pollutants results in increased abundance of Particulate Matter analog] which results in increased expression of S100A8 mRNA (PMID 38156290)
- [Air Pollutants results in increased abundance of Particulate Matter] which affects the expression of S100A8 mRNA (PMID 38156290)
- [Air Pollutants results in increased abundance of Particulate Matter] which results in decreased expression of S100A8 mRNA (PMID 38200189)
- [Smoke results in increased abundance of Air Pollutants] which results in decreased expression of S100A8 mRNA (PMID 38245732)
- [Air Pollutants results in increased abundance of Particulate Matter] which results in decreased expression of S100A9 mRNA (PMID 38156290, 38200189)
- [Smoke results in increased abundance of Air Pollutants] which results in decreased expression of S100A9 mRNA (PMID 38245732)
- [Air Pollutants results in increased abundance of Particulate Matter analog] which results in increased expression of S100P mRNA (PMID 38156290)
- [Air Pollutants results in increased abundance of Particulate Matter] which results in increased expression of S100P mRNA (PMID 38156290)
- [Air Pollutants results in increased abundance of Particulate Matter analog] which results in decreased expression of S1PR3 mRNA (PMID 38156290)
- [Air Pollutants results in increased abundance of Particulate Matter] which results in decreased expression of S1PR3 mRNA (PMID 38156290)
- [Air Pollutants results in increased abundance of Particulate Matter analog] which results in decreased expression of S1PR5 mRNA (PMID 38156290)
- [Air Pollutants results in increased abundance of Particulate Matter] which results in decreased expression of S1PR5 mRNA (PMID 38156290)
- [Air Pollutants results in increased abundance of Particulate Matter analog] which results in increased expression of SAA1 mRNA (PMID 38156290)
- [Air Pollutants results in increased abundance of Particulate Matter] which results in decreased expression of SAA1 mRNA (PMID 38156290)
- [Smoke results in increased abundance of Air Pollutants] which results in decreased expression of SAA1 mRNA (PMID 38245732)
- [Air Pollutants results in increased abundance of Particulate Matter analog] which results in increased expression of SAA2 mRNA (PMID 38156290)
- [Air Pollutants results in increased abundance of Particulate Matter] which results in decreased expression of SAA2 mRNA (PMID 38156290)
- [Smoke results in increased abundance of Air Pollutants] which results in decreased expression of SAA2 mRNA (PMID 38245732)
- [Air Pollutants results in increased abundance of Particulate Matter] which results in decreased expression of SAAL1 mRNA (PMID 37586242)
- [Air Pollutants results in increased abundance of Particulate Matter] which results in decreased expression of SAC3D1 mRNA (PMID 37586242, 38156290)
- [Air Pollutants results in increased abundance of Particulate Matter] which results in decreased expression of SACM1L mRNA (PMID 37586242)
- [Air Pollutants results in increased abundance of [Acrolein co-treated with methacrylaldehyde co-treated with alpha-pinene co-treated with Ozone]] which affects the expression of SACS mRNA (PMID 32699268)
- [Air Pollutants results in increased abundance of Particulate Matter] which results in decreased expression of SACS mRNA (PMID 37586242)
- [Air Pollutants results in increased abundance of Ozone] which affects the expression of SAFB mRNA (PMID 35430440)
- [Air Pollutants results in increased abundance of Ozone] which affects the expression of SAFB2 mRNA (PMID 35430440)
- [Air Pollutants results in increased abundance of Particulate Matter] which results in decreased expression of SALL2 mRNA (PMID 38156290)
- [Air Pollutants results in increased abundance of Ozone] which affects the expression of SAMD1 mRNA (PMID 35430440)
- [Air Pollutants results in increased abundance of Particulate Matter] which results in decreased expression of SAMD1 mRNA (PMID 38156290)
- [Air Pollutants results in increased abundance of Particulate Matter] which results in decreased expression of SAMD10 mRNA (PMID 38156290)
- [Smoke results in increased abundance of Air Pollutants] which results in increased expression of SAMD12 mRNA (PMID 38245732)
- [Air Pollutants results in increased abundance of Particulate Matter] which results in decreased expression of SAMD13 mRNA (PMID 37586242)
- [Smoke results in increased abundance of Air Pollutants] which results in increased expression of SAMD15 mRNA (PMID 38245732)
- [Smoke results in increased abundance of Air Pollutants] which results in decreased expression of SAMD4A mRNA (PMID 38245732)
- [Air Pollutants results in increased abundance of Ozone] which affects the expression of SAMD4B mRNA (PMID 35430440)
- [Air Pollutants results in increased abundance of Particulate Matter] which results in increased expression of SAMD4B mRNA (PMID 37586242)
- [Air Pollutants results in increased abundance of Particulate Matter analog] which results in decreased expression of SAMD5 mRNA (PMID 38156290)
- [Air Pollutants results in increased abundance of Particulate Matter] which results in decreased expression of SAMD5 mRNA (PMID 38156290)
- [Air Pollutants results in increased abundance of Particulate Matter] which results in decreased expression of SAMD9 mRNA (PMID 38156290)
- [[Coal results in increased abundance of Smoke] which results in increased abundance of Air Pollutants] which results in decreased expression of SAMD9L mRNA (PMID 26468118)
- [Air Pollutants results in increased abundance of [Acrolein co-treated with methacrylaldehyde co-treated with alpha-pinene co-treated with Ozone]] which affects the expression of SAMHD1 mRNA (PMID 32699268)
- [Air Pollutants results in increased abundance of Particulate Matter] which results in decreased expression of SAMHD1 mRNA (PMID 38156290)
- [Air Pollutants results in increased abundance of Ozone] which affects the expression of SAMSN1 mRNA (PMID 35430440)
- SAMSN1 gene SNP results in increased susceptibility to [Vehicle Emissions results in increased abundance of Air Pollutants] (PMID 28355232)
- [Air Pollutants results in increased abundance of Ozone] which affects the expression of SAMTOR mRNA (PMID 35430440)
- [Air Pollutants results in increased abundance of Particulate Matter] which results in decreased expression of SAP130 mRNA (PMID 37586242)
- [Air Pollutants results in increased abundance of Ozone] which affects the expression of SAP25 mRNA (PMID 35430440)
- [Air Pollutants results in increased abundance of Ozone] which affects the expression of SAP30 mRNA (PMID 35430440)
- [Air Pollutants results in increased abundance of [Acrolein co-treated with methacrylaldehyde co-treated with alpha-pinene co-treated with Ozone]] which results in increased oxidation of SAP30BP mRNA (PMID 32699268)
- [Air Pollutants results in increased abundance of Particulate Matter analog] which results in decreased expression of SAP30-DT mRNA (PMID 38156290)
- [Air Pollutants results in increased abundance of Particulate Matter] which results in decreased expression of SAP30-DT mRNA (PMID 38156290)
- [Air Pollutants results in increased abundance of Particulate Matter] which results in decreased expression of SAPCD2 mRNA (PMID 38156290)
- [Air Pollutants results in increased abundance of [Acrolein co-treated with methacrylaldehyde co-treated with alpha-pinene co-treated with Ozone]] which results in increased oxidation of SAR1B mRNA (PMID 32699268)
- [Air Pollutants results in increased abundance of Particulate Matter] which results in decreased expression of SARAF mRNA (PMID 37586242)
- [Air Pollutants results in increased abundance of [Acrolein co-treated with methacrylaldehyde co-treated with alpha-pinene co-treated with Ozone]] which results in decreased expression of SARM1 mRNA (PMID 32699268)
- [Air Pollutants results in increased abundance of Particulate Matter] which results in decreased expression of SARNP mRNA (PMID 37586242)
- [Air Pollutants results in increased abundance of Particulate Matter analog] which results in increased expression of SARS1 mRNA (PMID 38156290)
- [Air Pollutants results in increased abundance of Particulate Matter] which results in increased expression of SARS1 mRNA (PMID 38156290)
- [Air Pollutants results in increased abundance of Ozone] which affects the expression of SART1 mRNA (PMID 35430440)
- [Air Pollutants results in increased abundance of Particulate Matter] which results in increased expression of SART1 mRNA (PMID 37586242)
- [Air Pollutants results in increased abundance of Particulate Matter] which results in decreased expression of SASH1 mRNA (PMID 37586242)
- [Air Pollutants results in increased abundance of Particulate Matter] which results in decreased expression of SASS6 mRNA (PMID 37586242)
- [Air Pollutants results in increased abundance of Ozone] which affects the expression of SAT1 mRNA (PMID 35430440)
- [Air Pollutants results in increased abundance of Particulate Matter] which results in increased expression of SAT1 mRNA (PMID 38156290)
- [Smoke results in increased abundance of Air Pollutants] which results in increased expression of SAXO2 mRNA (PMID 38245732)
- [Smoke results in increased abundance of Air Pollutants] which results in increased expression of SAXO4 mRNA (PMID 38245732)
- [Air Pollutants results in increased abundance of Ozone] which affects the expression of SBF1 mRNA (PMID 35430440)
- [Air Pollutants results in increased abundance of Ozone] which affects the expression of SBF2 mRNA (PMID 35430440)
- [Smoke results in increased abundance of Air Pollutants] which results in decreased expression of SBF2 mRNA (PMID 38245732)
- [Air Pollutants results in increased abundance of Particulate Matter] which results in increased expression of SBF2-AS1 mRNA (PMID 38156290)
- [Air Pollutants results in increased abundance of Particulate Matter] which results in decreased expression of SBK1 mRNA (PMID 38156290)
- [Air Pollutants results in increased abundance of Ozone] which affects the expression of SBNO2 mRNA (PMID 35430440)
- [Air Pollutants results in increased abundance of Particulate Matter] which results in increased expression of SBNO2 mRNA (PMID 37586242)
- [[Coal results in increased abundance of Smoke] which results in increased abundance of Air Pollutants] which results in increased expression of SBSPON mRNA (PMID 26468118)
- [Air Pollutants results in increased abundance of Ozone] which affects the expression of SC5D mRNA (PMID 35430440)
- [Air Pollutants results in increased abundance of Ozone] which affects the expression of SCAF1 mRNA (PMID 35430440)
- [Air Pollutants results in increased abundance of Particulate Matter] which results in increased expression of SCAF1 mRNA (PMID 37586242)
- [Air Pollutants results in increased abundance of Particulate Matter] which results in decreased expression of SCAF8 mRNA (PMID 37586242)
- [Air Pollutants results in increased abundance of [Acrolein co-treated with methacrylaldehyde co-treated with alpha-pinene co-treated with Ozone]] which results in increased oxidation of SCAMP2 mRNA (PMID 32699268)
- [Air Pollutants results in increased abundance of [Acrolein co-treated with methacrylaldehyde co-treated with alpha-pinene co-treated with Ozone]] which results in increased expression of SCAMP3 mRNA (PMID 32699268)
- [Smoke results in increased abundance of Air Pollutants] which results in increased expression of SCAMP4 mRNA (PMID 38245732)
- [Air Pollutants results in increased abundance of Ozone] which affects the expression of SCAND1 mRNA (PMID 35430440)
- [Air Pollutants results in increased abundance of Particulate Matter] which results in decreased expression of SCAND1 mRNA (PMID 37586242)
- [Air Pollutants results in increased abundance of Particulate Matter analog] which results in increased expression of SCAND3 mRNA (PMID 38156290)
- [Air Pollutants results in increased abundance of Particulate Matter] which results in increased expression of SCAND3 mRNA (PMID 38156290)
- [Air Pollutants results in increased abundance of Ozone] which affects the expression of SCAP mRNA (PMID 35430440)
- [Air Pollutants results in increased abundance of Particulate Matter analog] which results in decreased expression of SCARA3 mRNA (PMID 38156290)
- [Air Pollutants results in increased abundance of Particulate Matter] which affects the methylation of and affects the expression of SCARA3 mRNA (PMID 33212358)
- [Air Pollutants results in increased abundance of Particulate Matter] which results in decreased expression of SCARA3 mRNA (PMID 38156290)
- [Air Pollutants results in increased abundance of [Acrolein co-treated with methacrylaldehyde co-treated with alpha-pinene co-treated with Ozone]] which results in increased oxidation of SCARB2 mRNA (PMID 32699268)
- [Air Pollutants results in increased abundance of Particulate Matter analog] which results in decreased expression of SCARF2 mRNA (PMID 38156290)
- [Air Pollutants results in increased abundance of Particulate Matter] which results in decreased expression of SCARF2 mRNA (PMID 38156290)
- [Air Pollutants results in increased abundance of Particulate Matter] which results in increased expression of SCARNA2 mRNA (PMID 37586242)
- [Air Pollutants results in increased abundance of Particulate Matter analog] which results in decreased expression of SCARNA20 mRNA (PMID 38156290)
- [Air Pollutants results in increased abundance of Particulate Matter] which results in decreased expression of SCARNA20 mRNA (PMID 38156290)
- [Air Pollutants results in increased abundance of Particulate Matter] which results in increased expression of SCARNA21 mRNA (PMID 38200189)
- [Air Pollutants results in increased abundance of Particulate Matter] which results in decreased expression of SCARNA22 mRNA (PMID 38200189)
- [Air Pollutants results in increased abundance of Particulate Matter] which results in decreased expression of SCARNA23 mRNA (PMID 38156290)
- [Smoke results in increased abundance of Air Pollutants] which results in increased expression of SCARNA9 mRNA (PMID 38245732)
- [Air Pollutants results in increased abundance of Particulate Matter] which results in decreased expression of SCCPDH mRNA (PMID 37586242)
- [Air Pollutants results in increased abundance of Particulate Matter] which results in increased expression of SCD mRNA (PMID 37586242)
- [Air Pollutants results in increased abundance of Particulate Matter] which results in decreased expression of SCD5 mRNA (PMID 38156290)
- [Air Pollutants results in increased abundance of Particulate Matter analog] which results in decreased expression of SCEL mRNA (PMID 38156290)
- [Air Pollutants results in increased abundance of Particulate Matter] which results in decreased expression of SCEL mRNA (PMID 38156290)
- [Air Pollutants results in increased abundance of Particulate Matter] which results in decreased expression of SCFD2 mRNA (PMID 37586242)
- [Air Pollutants results in increased abundance of Particulate Matter] which results in decreased expression of SCG5 mRNA (PMID 37586242)
- [Air Pollutants results in increased abundance of Particulate Matter] which results in increased expression of SCGB1A1 mRNA (PMID 37586242)
- [Smoke results in increased abundance of Air Pollutants] which results in increased expression of SCGB2A1 mRNA (PMID 38245732)
- [Air Pollutants results in increased abundance of Particulate Matter] which results in increased expression of SCGB3A1 mRNA (PMID 37586242)
- [Smoke results in increased abundance of Air Pollutants] which results in decreased expression of SCGB3A1 mRNA (PMID 38245732)
- [Air Pollutants results in increased abundance of Ozone] which affects the expression of SCIMP mRNA (PMID 35430440)
- [Air Pollutants results in increased abundance of Particulate Matter analog] which results in increased expression of SCIRT mRNA (PMID 38156290)
- [Air Pollutants results in increased abundance of Particulate Matter] which results in increased expression of SCIRT mRNA (PMID 38156290)
- [Air Pollutants results in increased abundance of Nitrogen Oxides] which affects the methylation of SCLT1 gene (PMID 34941772)
- [Air Pollutants results in increased abundance of Particulate Matter] which results in decreased expression of SCLT1 mRNA (PMID 37586242)
- [Air Pollutants results in increased abundance of Particulate Matter] which results in increased expression of SCML1 mRNA (PMID 38156290)
- [[Coal results in increased abundance of Smoke] which results in increased abundance of Air Pollutants] which results in decreased expression of SCML1 mRNA (PMID 26468118)
- [Air Pollutants results in increased abundance of Particulate Matter] which results in increased expression of SCML2 mRNA (PMID 38156290)
- [[Coal results in increased abundance of Smoke] which results in increased abundance of Air Pollutants] which results in increased expression of SCML2 mRNA (PMID 26468118)
- [Air Pollutants results in increased abundance of Particulate Matter analog] which results in decreased expression of SCN1B mRNA (PMID 38156290)
- [Air Pollutants results in increased abundance of Particulate Matter] which results in decreased expression of SCN1B mRNA (PMID 38156290)
- [Air Pollutants results in increased abundance of Particulate Matter] which results in increased expression of SCN3B mRNA (PMID 38156290)
- [Air Pollutants results in increased abundance of Particulate Matter analog] which results in decreased expression of SCNN1A mRNA (PMID 38156290)
- [Air Pollutants results in increased abundance of Particulate Matter] which results in decreased expression of SCNN1A mRNA (PMID 38156290)
- [Air Pollutants results in increased abundance of Particulate Matter] which results in increased expression of SCNN1A mRNA (PMID 37586242)
- [Air Pollutants results in increased abundance of Ozone] which affects the expression of SCO1 mRNA (PMID 35430440)
- [[Coal results in increased abundance of Smoke] which results in increased abundance of Air Pollutants] which results in decreased expression of SCO1 mRNA (PMID 26468118)
- [Air Pollutants results in increased abundance of Ozone] which affects the expression of SCO2 mRNA (PMID 35430440)
- [Air Pollutants results in increased abundance of Ozone] which affects the expression of SCOC mRNA (PMID 35430440)
- [Air Pollutants results in increased abundance of Particulate Matter] which results in decreased expression of SCOC mRNA (PMID 37586242)
- [Smoke results in increased abundance of Air Pollutants] which results in decreased expression of SCOC mRNA (PMID 38245732)
- [Air Pollutants results in increased abundance of Particulate Matter] which results in decreased expression of SCP2 mRNA (PMID 37586242)
- [Air Pollutants results in increased abundance of Ozone] which affects the expression of SCPEP1 mRNA (PMID 35430440)
- [Air Pollutants results in increased abundance of [Acrolein co-treated with methacrylaldehyde co-treated with alpha-pinene co-treated with Ozone]] which results in increased oxidation of SCRIB mRNA (PMID 32699268)
- [Air Pollutants results in increased abundance of Ozone] which affects the expression of SCRIB mRNA (PMID 35430440)
- [Air Pollutants results in increased abundance of Ozone] which affects the expression of SCRN1 mRNA (PMID 35430440)
- [Air Pollutants results in increased abundance of Particulate Matter] which results in decreased expression of SCRN1 mRNA (PMID 37586242)
- [Air Pollutants results in increased abundance of Particulate Matter] which results in increased expression of SCT mRNA (PMID 37586242)
- [Air Pollutants results in increased abundance of Particulate Matter] which results in increased expression of SCUBE1 mRNA (PMID 37586242)
- [Air Pollutants results in increased abundance of [Acrolein co-treated with methacrylaldehyde co-treated with alpha-pinene co-treated with Ozone]] which results in increased oxidation of SCYL1 mRNA (PMID 32699268)
- [Air Pollutants results in increased abundance of Particulate Matter] which results in decreased expression of SCYL2 mRNA (PMID 37586242)
- [Air Pollutants results in increased abundance of Particulate Matter] which results in decreased expression of SCYL3 mRNA (PMID 37586242)
- [Air Pollutants results in increased abundance of Ozone] which affects the expression of SDAD1 mRNA (PMID 35430440)
- [Air Pollutants results in increased abundance of Particulate Matter] which results in decreased expression of SDAD1 mRNA (PMID 37586242)
- [Air Pollutants results in increased abundance of [Acrolein co-treated with methacrylaldehyde co-treated with alpha-pinene co-treated with Ozone]] which results in increased oxidation of SDC1 mRNA (PMID 32699268)
- [Air Pollutants results in increased abundance of Particulate Matter analog] which results in decreased expression of SDC2 mRNA (PMID 38156290)
- [Air Pollutants results in increased abundance of Particulate Matter] which results in decreased expression of SDC2 mRNA (PMID 38156290)
- [Air Pollutants results in increased abundance of Particulate Matter analog] which results in decreased expression of SDC3 mRNA (PMID 38156290)
- [Air Pollutants results in increased abundance of Particulate Matter] which results in decreased expression of SDC3 mRNA (PMID 38156290)
- [Air Pollutants results in increased abundance of Particulate Matter] which results in increased expression of SDC3 mRNA (PMID 37586242)
